Possible Homo sapiens genes, matched automatically to the figure's text: BMP4, BMP2, EPO, AGT, BMP7, TGFB1, IL6, IL10, VEGFA, NPY, TNF, GNB3

Caption: Genes involved in GPCR signaling Pathway: (G protein coupled-receptors are seven-transmemebrane receptors involved in signal transduction in humans).
Paper: Meta-analysis of diabetic nephropathy associated genetic variants in inflammation and angiogenesis involved in different biochemical pathways. Nyla Nazir, et al. BMC Med Genet. 2014;15:103. PMC4411872, Figure 5
Pathway figure: Genes involved in GPCR signaling Pathway: (G protein coupled-receptors are seven-transmemebrane receptors involved in signal transduction in humans)
